BioModels MODEL1006230093: Perelson1993_HIVinfection_CD4Tcells_ModelB

Publication: PMID 8096155

This a model from the article:
Dynamics of HIV infection of CD4+ T cells.
Perelson AS, Kirschner DE, De Boer R. Math Biosci 1993 Mar;114(1):81-125 8096155 ,
Abstract:
We examine a model for the interaction of HIV with CD4+ T cells that considers four populations: uninfected T cells, latently infected T cells, actively infected T cells, and free virus. Using this model we show that many of the puzzling quantitative features of HIV infection can be explained simply. We also consider effects of AZT on viral growth and T-cell population dynamics. The model exhibits two steady states, an uninfected state in which no virus is present and an endemically infected state, in which virus and infected T cells are present. We show that if N, the number of infectious virions produced per actively infected T cell, is less a critical value, Ncrit, then the uninfected state is the only steady state in the nonnegative orthant, and this state is stable. For N > Ncrit, the uninfected state is unstable, and the endemically infected state can be either stable, or unstable and surrounded by a stable limit cycle. Using numerical bifurcation techniques we map out the parameter regimes of these various behaviors. oscillatory behavior seems to lie outside the region of biologically realistic parameter values. When the endemically infected state is stable, it is characterized by a reduced number of T cells compared with the uninfected state. Thus T-cell depletion occurs through the establishment of a new steady state. The dynamics of the establishment of this new steady state are examined both numerically and via the quasi-steady-state approximation. We develop approximations for the dynamics at early times in which the free virus rapidly binds to T cells, during an intermediate time scale in which the virus grows exponentially, and a third time scale on which viral growth slows and the endemically infected steady state is approached. Using the quasi-steady-state approximation the model can be simplified to two ordinary differential equations the summarize much of the dynamical behavior. We compute the level of T cells in the endemically infected state and show how that level varies with the parameters in the model. The model predicts that different viral strains, characterized by generating differing numbers of infective virions within infected T cells, can cause different amounts of T-cell depletion and generate depletion at different rates. Two versions of the model are studied. In one the source of T cells from precursors is constant, whereas in the other the source of T cells decreases with viral load, mimicking the infection and killing of T-cell precursors.(ABSTRACT TRUNCATED AT 400 WORDS)
This model was taken from the CellML repository and automatically converted to SBML.
The original model was: Perelson AS, Kirschner DE, De Boer R. (1993) - version=1.0
The original CellML model was created by:
Ethan Choi
The University of Auckland


Rules and equations
- d(T)/dt = s_V - mu_T * T + r * T * (1 - (T + T_1 + T_2) / T_max) - k_1 * V * T
- d(T_1)/dt = k_1 * V * T - mu_T * T_1 - k_2 * T_1
- d(T_2)/dt = k_2 * T_1 - mu_b * T_2
- d(V)/dt = N * mu_b * T_2 - k_1 * V * T - mu_V * V
- s_V = theta * s / (theta + V)
- T_tot = T + T_1 + T_2

Parameters
s = 10; r = 0.03; T_max = 1500; mu_T = 0.02; theta = 1; T = 1000; k_1 = 2.4e-05; T_1 = 0; k_2 = 0.003; mu_b = 0.24; T_2 = 0; mu_V = 2.4
N = 1400; V = 0.001